Operon: pykA
Organism: Escherichia coli K-12 MG1655
Source: RegulonDB 14.5
Location: 1937649-1939091, forward strand
Promoter sequences: the transcription start is the capital letter

Genes in order:
1. pykA (b1854): pyruvate kinase 2

Transcription units:
- pykA, from promoter pykAp1 (sigma70), start -105 from pykA, sequence ttgataagcagttacttaatttaagtgacgatcgctaaaaacgactgtcactgtcctaatCttatacgacatccgaatgag. Weak evidence, PMID 30810277.
- pykA, from promoter pykAp2 (sigma70), start -155 from pykA, sequence attcagagataacttgaagcgggtcaaagaagcgctgaaggaatcgcgttttgataagcaGttacttaatttaagtgacga. Weak evidence, PMID 30810277.
- pykA, from promoter pykAp (sigma38), start -105 from pykA, sequence ttgataagcagttacttaatttaagtgacgatcgctaaaaacgactgtcactgtcctaatCttatacgacatccgaatgag. Weak evidence, PMID 30810277.
- pykA, from promoter pykAp3 (sigma38), start -155 from pykA, sequence attcagagataacttgaagcgggtcaaagaagcgctgaaggaatcgcgttttgataagcaGttacttaatttaagtgacga. Weak evidence, PMID 30810277.
